Reaction: 1-acyl-sn-glycerol 3-phosphate phosphohydrolase
KEGG reaction R11527

[Equation]
1-Acyl-sn-glycerol 3-phosphate + H2O <=> 1-Acylglycerol + Orthophosphate

[Compounds]
H2O (C00001, H2O)
Orthophosphate (C00009, H3PO4)
1-Acyl-sn-glycerol 3-phosphate (C00681, C4H8O7PR)
1-Acylglycerol (C01885, C4H7O4R)

[Substrate-product pairs]
1-Acyl-sn-glycerol 3-phosphate / 1-Acylglycerol (RC00017)

[Pathways]
Glycerolipid metabolism (map00561)
Metabolic pathways (map01100)
Biosynthesis of secondary metabolites (map01110)

[Enzymes]
2-lysophosphatidate phosphatase (EC 3.1.3.106)
acid phosphatase (EC 3.1.3.2)

[Orthologs]
lysophosphatidic acid phosphatase type 6 (ACP6, K14395): human 101060704, ACP6
prostatic acid phosphatase (ACPP, K19283): human ACP3
2-lysophosphatidate phosphatase (PHM8, K23736): budding yeast PHM8
2-lysophosphatidate phosphatase (NPC3, K23737): Arabidopsis NPC3
